L-lysine biosynthesis via DAP pathway in Clostridium botulinum (strain Loch Maree / Type A3)

Class: Amino-acid biosynthesis

Sub-pathway: LL-2,6-diaminopimelate from (S)-tetrahydrodipicolinate (acetylase route)
Step 1 of 3: 2,3,4,5-tetrahydropyridine-2,6-dicarboxylate N-acetyltransferase, gene dapH (CLK_2552), UniProt B1L0V4, EC 2.3.1.89
  (S)-2,3,4,5-tetrahydrodipicolinate + acetyl-CoA + H2O = L-2-acetamido-6-oxoheptanedioate + CoA [RHEA:13085]
  Evidence for the pathway: by sequence model
